Ortholog: N-acetyltransferase 8
KEGG ortholog K20838
Symbol: NAT8
EC: 2.3.1.80, 2.3.1.-

Reactions catalysed:
  Acetyl-CoA + S-Substituted L-cysteine <=> CoA + S-Substituted N-acetyl-L-cysteine (R04950)

Pathways:
  Glutathione metabolism (map00480)
  Metabolic pathways (map01100)

Functional classification:
  Enzymes > 2. Transferases > 2.3  Acyltransferases > 2.3.1  Transferring groups other than aminoacyl groups > 2.3.1.80  cysteine-S-conjugate N-acetyltransferase

Genes in model organisms:
  Homo sapiens (human): NAT8
  Mus musculus (house mouse): Nat8f7, Nat8f6, Nat8f1, Nat8, Nat8f5, Nat8f2, Nat8f3
  Rattus norvegicus (rat): Nat8f4, Nat8f3, Nat8f5, Nat8b, Nat8f2, Nat8f1, Nat8
  Danio rerio (zebrafish): nat8, nat8l2

Cross-references:
  GO: 0047198

References:
  Veiga-da-Cunha M et al. Molecular identification of NAT8 as the enzyme that acetylates cysteine S-conjugates to mercapturic acids. J Biol Chem 285:18888-98 (2010) doi:10.1074/jbc.M110.110924
